Reactions and enzymes of one metabolic pathway
- 3-hydroxybutyrate dehydrogenase (EC 1.1.1.30) [Homo sapiens BDH1, BDH2; Mus musculus Bdh1, Bdh2]: (R)-3-hydroxybutanoate + NAD+ = acetoacetate + NADH + H+
   note: natural substrates
   ids: KEGG R01361; MetaCyc 3-HYDROXYBUTYRATE-DEHYDROGENASE-RXN; SABIO-RK 1565; BRENDA BR29293
- acetoacetate decarboxylase (EC 4.1.1.4); 2-oxopropyl-CoM reductase (carboxylating) (EC 1.8.1.5): acetoacetate = acetone + CO2
   note: natural substrates
   ids: KEGG R01366; MetaCyc ACETOACETATE-DECARBOXYLASE-RXN; SABIO-RK 1568; BRENDA BR299
- hydroxymethylglutaryl-CoA lyase (EC 4.1.3.4) [Homo sapiens HMGCLL1, HMGCL; Mus musculus Hmgcll1, Hmgcl; Arabidopsis thaliana HMGCL; Bacillus subtilis subsp. subtilis str. 168 yngG]: (S)-3-Hydroxy-3-methylglutaryl-CoA = acetyl-CoA + acetoacetate
   note: natural substrates
   ids: KEGG R01360; MetaCyc HYDROXYMETHYLGLUTARYL-COA-LYASE-RXN; SABIO-RK 1564; BRENDA BR395,BS416230
- acetyl-CoA C-myristoyltransferase (EC 2.3.1.155) [Homo sapiens SCP2, ACAA1; Mus musculus Scp2, Acaa1a, Acaa1b]; acetyl-CoA C-acyltransferase (EC 2.3.1.16) [Homo sapiens HADHB, SCP2, ACAA1, ACAA2; Mus musculus Hadhb, Scp2, Acaa1a, Acaa1b, Acaa2; Saccharomyces cerevisiae S288C POT1; Escherichia coli K-12 fadA, fadI; Arabidopsis thaliana KAT1, PED1, KAT5; Bacillus subtilis subsp. subtilis str. 168 fadA]; [acyl-carrier-protein] S-acetyltransferase (EC 2.3.1.38) [Homo sapiens FASN; Mus musculus Fasn; Saccharomyces cerevisiae S288C FAS1]; acetyl-CoA C-acetyltransferase (EC 2.3.1.9) [Homo sapiens ACAT2, ACAA1, ACAT1, ACAA2; Mus musculus Acat2, Acaa1a, Acaa1b, Acat1, Acaa2; Saccharomyces cerevisiae S288C ERG10; Escherichia coli K-12 atoB, yqeF; Arabidopsis thaliana ACCT1, ACCT2; Bacillus subtilis subsp. subtilis str. 168 mmgA]; hydroxymethylglutaryl-CoA reductase (NADPH) (EC 1.1.1.34) [Homo sapiens HMGCR; Mus musculus Hmgcr; Saccharomyces cerevisiae S288C HMG1, HMG2; Arabidopsis thaliana HMG1, HMG2]: 2 acetyl-CoA = CoA + acetoacetyl-CoA
   note: natural substrates
   ids: KEGG R00238; MetaCyc ACETYL-COA-ACETYLTRANSFER-RXN; SABIO-RK 531; BRENDA BR44092
- hydroxymethylglutaryl-CoA synthase (EC 2.3.3.10) [Homo sapiens HMGCS1, HMGCS2; Mus musculus Hmgcs1, Hmgcs2; Saccharomyces cerevisiae S288C ERG13; Arabidopsis thaliana HMGS]: acetyl-CoA + H2O + acetoacetyl-CoA = (S)-3-hydroxy-3-methylglutaryl-CoA + CoA
   note: possibly two-step reaction (acetoacetyl-CoA-lyase, thioester-hydrolysing); natural substrates
   ids: KEGG R01978; MetaCyc HYDROXYMETHYLGLUTARYL-COA-SYNTHASE-RXN; SABIO-RK 2021; BRENDA BR44119
Gene names in square brackets are Swiss-Prot proteins with that EC number.

Pathway: ketogenesis (MetaCyc pathway; reactions matched in BKMS-react)